Organism: Homo sapiens

Regulation collected from pathway and interaction resources:
1. EGFR (Epidermal growth factor receptor) acts on [this gene product] [DOMINO, HINT, IntAct, Lit-BM-17, PhosphoPoint, SPIKE; PMID 16273093, 24658140, 25402006, 31980649]
2. DUSP16 (Dual specificity protein phosphatase 16) activates [this gene product] [HPRD, SignaLink3; PMID 12524447, 23331499]
3. MAP2K7 (Dual specificity mitogen-activated protein kinase kinase 7) acts on [this gene product] [BioGRID, HINT, HPRD, InnateDB, KEGG, PhosphoPoint, Wang; PMID 10756100, 10490659]
4. MAPK8 (Mitogen-activated protein kinase 8) acts on [this gene product] [HPRD, KEGG, PhosphoPoint, Wang; PMID 10490659, 10756100]
5. ERBB2 (Receptor tyrosine-protein kinase erbB-2) acts on [this gene product] [DOMINO, PhosphoPoint, SPIKE; PMID 16273093]
6. MAP2K3 (Dual specificity mitogen-activated protein kinase kinase 3) acts on [this gene product] [BioGRID, HPRD, PhosphoPoint; PMID 12024021]
7. MAP3K11 (Mitogen-activated protein kinase kinase kinase 11) acts on [this gene product] [HPRD, KEGG, PhosphoPoint, Wang; PMID 10490659]
8. Signalling regulators without a cited paper, each acts on [this gene product]: MAPK13 [PhosphoPoint]
9. FOXP3 (Forkhead box protein P3) regulates transcription of [this gene product] [HTRIdb; PMID 20554955]
10. hsa-miR-665 targets the mRNA of [this gene product] [miRTarBase; PMID 38097567]
11. Binding partners, no direction known: FGF12 [HINT, HPRD; PMID 33961781, 11378392]; FGF13 [HINT, Lit-BM-17; PMID 33961781, 12244047, 25814554]; HOXC8 [HINT, HuRI; PMID 33961781]; LRP1 [HPRD, Lit-BM-17; PMID 10827173]; LRP2 [HINT, HPRD, Lit-BM-17, SPIKE; PMID 10827173, 12508107, 16713569]; MAP4K1 [KEGG, Wang]; MAPK8IP3 [HINT, HPRD; PMID 10629060, 33961781]; PRSS23 [HPRD, SPIKE; PMID 16169070]

Intercellular roles and location: intracellular
SignaLink pathways: Receptor tyrosine kinase

Target: MAPK8IP2
Identifier: Q13387
Protein name: C-Jun-amino-terminal kinase-interacting protein 2